Pathway figure: Schematic diagram showing that cartilage matrix homeostasis is adjusted dynamically by TGFB signaling pathway
Paper: The Age-Related Changes in Cartilage and Osteoarthritis. YongPing Li, et al. Biomed Res Int. 2013;2013:916530. PMC3736507, F2
Possible Homo sapiens genes, matched automatically to the figure's text: SMAD5, SMAD1, SMAD2, SMAD4

Caption: Schematic diagram showing that cartilage matrix homeostasis is adjusted dynamically by TGF-β signaling pathway. Activated TGF-β binds to the TGF-β type I receptor ALK1, resulting in phosphorylation of Smad1, Smad5, or Smad8, which form a complex with the co-Smad Smad4 and translocate to the nucleus to promote cartilage matrix anabolism by modifying gene expression. Meanwhile, the activated TGF-β type II receptor ALK5 results in phosphorylation of Smad2 or Smad3 which form a complex with the co-Smad Smad4 and translocate to the nucleus to promote cartilage matrix catabolism by modifying gene expression.
